Ceftizoxime
Homo sapiens, Comparative Toxicogenomics Database, MeSH D015296

Ceftizoxime results in decreased activity of protein:
- DHFR (PMID 25418905)

Interactions in context:
- Ceftizoxime inhibits the reaction [SLC22A6 protein results in increased uptake of p-Aminohippuric Acid] (PMID 16098483)
- SLC22A6 protein results in increased uptake of Ceftizoxime (PMID 16098483)
- Ceftizoxime inhibits the reaction [SLC22A8 protein results in increased uptake of estrone sulfate] (PMID 16098483)
- SLC22A8 protein results in increased uptake of Ceftizoxime (PMID 16098483)
